Organism: Pseudomonas aeruginosa PAO1
Location: Cytoplasmic
General function: DNA-templated transcription, initiation, regulation of transcription, DNA-templated
Specific function: sigma factor activity, DNA binding, sequence-specific DNA binding transcription factor activity

Gene Ontology
Function: sigma factor activity; DNA binding; sequence-specific DNA binding transcription factor activity
Process: DNA-templated transcription, initiation; regulation of transcription, DNA-templated

Protein: probable sigma-70 factor, ECF subfamily (PA3285)